INSR
Organism: Homo sapiens
Modification: phosphorylation
Protein name: Insulin receptor

Substrates and sites (the sources may list a subunit or partner of the modifying enzyme):
ADRB2: Tyr132 [HPRD, KEA, PhosphoSite, SIGNOR, phosphoELM; PMID 8557631, 8910597]; Tyr141 [HPRD, KEA, PhosphoSite, SIGNOR, phosphoELM; PMID 8557631, 17570479, 8521811, 8910597]; Tyr350 [HPRD, KEA, PhosphoSite, SIGNOR; PMID 8557631, 8521811]; Tyr354 [HPRD, KEA, PhosphoSite, SIGNOR; PMID 8557631, 17570479, 8521811]
ARHGAP5: Tyr306 [KEA, PhosphoSite, phosphoELM; PMID 12705864]
BLVRA: Tyr198 [KEA, PhosphoSite, SIGNOR, phosphoELM; PMID 15870194]; Tyr228 [KEA, PhosphoSite, SIGNOR, phosphoELM; PMID 15870194]; Tyr291 [KEA, PhosphoSite, phosphoELM; PMID 15870194]
CALM1: Tyr100 [HPRD, KEA, PhosphoSite, SIGNOR, phosphoELM; PMID 12153558, 16497976, 17016520, 17287340, 17389395, 18578522, 18669648, 18707149, 19901323, 20068231, 15592455, 2843348, 7925415, 8639568, 3415247]; Tyr139 [HPRD, KEA; PMID 8639568]
CALM2: Tyr100 [HPRD, KEA, PhosphoSite, SIGNOR, phosphoELM; PMID 12153558, 16497976, 17016520, 17287340, 17389395, 18578522, 18669648, 18707149, 19901323, 20068231, 15592455, 2843348, 7925415, 8639568, 3415247]; Tyr139 [HPRD, KEA; PMID 8639568]
CALM3: Tyr100 [HPRD, KEA, PhosphoSite, SIGNOR, phosphoELM; PMID 12153558, 16497976, 17016520, 17287340, 17389395, 18578522, 18669648, 18707149, 19901323, 20068231, 15592455, 2843348, 7925415, 8639568, 3415247]; Tyr139 [HPRD, KEA; PMID 8639568]
CBL: Tyr371 [HPRD, KEA, Li2012, PhosphoSite, SIGNOR, dbPTM, phosphoELM; PMID 10635327, 11997497, 15951569]; Tyr700 [BEL-Large-Corpus, HPRD, KEA, Li2012, PhosphoSite, SIGNOR, phosphoELM; PMID 10829062, 11239464, 11994282, 11997497, 12522270, 9102067, 9525940, 15212693]; Tyr774 [BEL-Large-Corpus, KEA, Li2012, SIGNOR; PMID 10829062, 11239464, 11994282, 12522270, 12604776, 17570479, 9525940, 11997497, 15212693]
CCDC88C: Tyr2025 [PhosphoSite]
DOK1: Tyr362 [HPRD, KEA, Li2012, PhosphoSite, SIGNOR, dbPTM, phosphoELM; PMID 11551902, 16497976, 10688886, 12087092, 15592455, 16094384, 19690332, 9008160]; Tyr398 [BEL-Large-Corpus, HPRD, KEA, Li2012, PhosphoSite, SIGNOR, dbPTM, phosphoELM; PMID 11551902, 16497976, 19901323, 10688886, 12087092, 15592455, 16094384, 16153436, 15212693, 9008160]
FABP4: Tyr20 [HPRD, KEA, PhosphoSite, REACH, SIGNOR, Sparser, phosphoELM; PMID 1648089, 8463311, 1956339]
GAB1: Tyr242 [HPRD, KEA, Li2012, PhosphoSite, SIGNOR, phosphoELM; PMID 10978177, 16497976]; Tyr285 [BEL-Large-Corpus, HPRD, KEA, PhosphoSite, SIGNOR, phosphoELM; PMID 10734310, 10978177, 9890893]; Tyr373 [BEL-Large-Corpus, HPRD, KEA, Li2012, PhosphoSite, SIGNOR, phosphoELM; PMID 10978177, 16497976, 17389395, 10734310, 10753869, 9890893]; Tyr447 [HPRD, KEA, Li2012, PhosphoSite, SIGNOR, phosphoELM; PMID 10734310, 10978177, 9890893]; Tyr472 [BEL-Large-Corpus, HPRD, KEA, Li2012, PhosphoSite, SIGNOR, phosphoELM; PMID 10734310, 10978177, 9890893]; Tyr589 [HPRD, KEA, Li2012, PhosphoSite, SIGNOR, phosphoELM; PMID 10734310, 10978177, 9890893]; Tyr619 [HPRD, KEA, PhosphoSite, phosphoELM; PMID 10734310, 10978177, 9890893]; Tyr627 [HPRD, KEA, Li2012, PhosphoSite, RLIMS-P, SIGNOR, phosphoELM; PMID 10734310, 17016520, 17389395, 20068231, 10978177, 9890893]; Tyr657 [HPRD, KEA, PhosphoSite, phosphoELM; PMID 10734310, 17016520, 17389395, 20068231, 10978177, 9890893]; Tyr659 [BEL-Large-Corpus, HPRD, KEA, PhosphoSite, SIGNOR; PMID 10734310, 16497976, 17389395, 18669648, 10978177, 9890893]; Tyr689 [HPRD, KEA, PhosphoSite, phosphoELM; PMID 10734310, 16497976, 17389395, 18669648, 10978177, 9890893]
INSR: Tyr992 [HPRD, KEA, PhosphoSite, SIGNOR, phosphoELM; PMID 1658004, 8024702, 8504096, 3166375]; Tyr999 [BEL-Large-Corpus, HPRD, KEA, Li2012, PhosphoSite, RLIMS-P, SIGNOR, phosphoELM; PMID 10340378, 10852715, 1658004, 8393870, 8496180, 8662806, 15212693, 25259572, 3166375, 8024589]; Tyr1011 [KEA, PhosphoSite, SIGNOR, phosphoELM; PMID 12707268, 3166375]; Tyr1173 [PhosphoSite]; Tyr1177 [PhosphoSite]; Tyr1178 [PhosphoSite]; Tyr1185 [HPRD, KEA, Li2012, PhosphoSite, RLIMS-P, SIGNOR, phosphoELM; PMID 16497976, 7806540, 10852715, 19542202, 2449432]; Tyr1189 [BEL-Large-Corpus, HPRD, KEA, Li2012, PhosphoSite, REACH, RLIMS-P, SIGNOR, phosphoELM; PMID 16497976, 19901323, 7806540, 11850117, 9506989, 15212693, 21346174, 2449432, 25259572, 25888955, 26245346]; Tyr1190 [BEL-Large-Corpus, HPRD, KEA, Li2012, PhosphoSite, REACH, RLIMS-P, SIGNOR, phosphoELM; PMID 16497976, 19901323, 7806540, 11850117, 9506989, 15212693, 1846000, 1848075, 19497423, 2449432, 24695399, 25138272, 25888955, 3518947]; Ser1302 [PhosphoSite]; Ser1314 [HPRD, KEA, PhosphoSite; PMID 9000514]; Ser1336 [PhosphoSite]; Tyr1343 [PhosphoSite]; Ser1348 [HPRD, KEA, PhosphoSite, RLIMS-P, phosphoELM; PMID 9000514, 11401470]; Tyr1349 [PhosphoSite]; Tyr1355 [BEL-Large-Corpus, HPRD, KEA, PhosphoSite, RLIMS-P, SIGNOR, phosphoELM; PMID 11401470, 19901323, 10940390, 1321605, 92337603, 15212693, 1654097, 1689998, 3166375]; Tyr1361 [BEL-Large-Corpus, HPRD, KEA, PhosphoSite, SIGNOR, phosphoELM; PMID 11401470, 19901323, 10940390, 1321605, 92337603, 15212693, 3166375]
IRS1: Tyr465 [KEA, SIGNOR; PMID 7504175, 7651388]; Tyr612 [KEA, Li2012, SIGNOR, dbPTM; PMID 11416002, 7651388, 18083107]; Tyr632 [Li2012, SIGNOR, dbPTM; PMID 11416002, 7651388, 18083107, 19534553]; Tyr896 [Li2012, PhosphoSite, REACH, SIGNOR, Sparser; PMID 12220227, 25472611, 28328746, 7651388]; Tyr941 [Li2012, RLIMS-P, SIGNOR; PMID 10655627, 7651388]; Tyr989 [Li2012, PhosphoSite, SIGNOR; PMID 7651388]; Tyr1179 [Li2012, PhosphoSite]; Ser1222 [KEA; PMID 16020478]; Tyr1229 [Li2012, SIGNOR; PMID 12220227, 7651388]
IRS2: Tyr628 [HPRD, KEA, PhosphoSite, SIGNOR; PMID 17570479, 9195949]; Tyr632 [HPRD, KEA, PhosphoSite, SIGNOR; PMID 19901323, 9195949]; Tyr653 [dbPTM; PMID 18083107, 19534553]; Tyr675 [dbPTM; PMID 18083107, 19534553]
NFKBIA: Tyr42 [HPRD, PhosphoSite, phosphoELM]
PDPK1: Tyr9 [dbPTM; PMID 11481331, 14585963, 16314505]; Tyr373 [dbPTM; PMID 11481331, 14585963, 16314505]; Tyr376 [dbPTM; PMID 11481331, 14585963, 16314505]
PHB1: Tyr114 [PhosphoSite, Sparser; PMID 19854158, 24347342]
PIK3R1: Tyr68 [HPRD, KEA; PMID 14729945, 8385099]; Tyr98 [HPRD, KEA; PMID 14729945, 8385099]; Tyr280 [HPRD, KEA; PMID 16497976, 17016520, 8385099]; Tyr307 [HPRD, KEA; PMID 17016520, 17389395, 20068231, 8385099, 15592455]; Tyr310 [HPRD, KEA; PMID 16497976, 17016520, 8385099]; Tyr337 [HPRD, KEA; PMID 17016520, 17389395, 20068231, 8385099, 15592455]; Tyr368 [HPRD, KEA, PhosphoSite, SIGNOR, phosphoELM; PMID 14729945, 8385099]; Tyr580 [HPRD, KEA, PhosphoSite, SIGNOR, phosphoELM; PMID 16497976, 17016520, 8385099, 18083107]; Tyr607 [HPRD, KEA, Li2012, PhosphoSite, SIGNOR, phosphoELM; PMID 17016520, 17389395, 20068231, 8385099, 15592455, 17570479, 18083107]
PIK3R3: Tyr341 [HPRD, KEA, PhosphoSite, SIGNOR, phosphoELM; PMID 18083107, 7542745]
PPP2CA: Tyr307 [PhosphoSite, phosphoELM]
PTEN: Tyr27 [PhosphoSite, SIGNOR; PMID 23995781]; Tyr174 [PhosphoSite, SIGNOR; PMID 23995781]
PTK2: Tyr576 [HPRD, KEA, SIGNOR; PMID 17016520, 17389395, 19664994, 20068231, 7529876, 9507031, 16153436, 17570479]; Tyr577 [HPRD, KEA, SIGNOR; PMID 20068231, 7529876, 9507031, 16153436]
PTPN1: Tyr66 [BEL-Large-Corpus, HPRD, KEA, Li2012, PhosphoSite, SIGNOR, phosphoELM; PMID 11506178, 9355745, 11106648, 17570479, 8999839, 15212693]; Tyr152 [HPRD, KEA, PhosphoSite, SIGNOR, phosphoELM; PMID 11106648, 11506178, 17570479]; Tyr153 [HPRD, KEA, PhosphoSite, SIGNOR, phosphoELM; PMID 11106648, 11506178, 17570479]
PTPN6: Tyr536 [HPRD, KEA, PhosphoSite, SIGNOR, Sparser, phosphoELM; PMID 16497976, 7512963, 12468540, 14699166, 14757045, 8114715, 8692915, 18377662]; Tyr538 [HPRD, KEA; PMID 16497976, 8114715, 12468540, 14699166, 14757045, 7512963, 8692915]
SHC1: Tyr318 [HPRD, KEA; PMID 10482988, 10764799, 10816433, 10896916, 10921922, 11075717, 12237775, 16497976, 17016520, 17389395, 18452278, 18578522, 18669648, 19651622, 19664994, 19901323, 20068231, 20230923, 9121430, 9446569, 9710204, 9741627, 8702728]; Tyr427 [BEL-Large-Corpus, HPRD, KEA, Li2012, SIGNOR; PMID 10482988, 10764799, 10816433, 10896916, 10921922, 11075717, 12237775, 16497976, 17016520, 17389395, 18452278, 18578522, 18669648, 19651622, 19664994, 19901323, 20068231, 20230923, 9121430, 9446569, 9710204, 9741627, 12522270, 15592455, 8610109, 8702728, 9685404, 9927207, 15212693]; Tyr428 [HPRD, PhosphoSite, phosphoELM]